Left side:
- 1-O-hexadecyl-sn-glycero-3-phosphocholine [lysophosphatidylcholine O-16:0/0:0]: CHEBI:64496; formula C24H52NO6P, charge 0; SMILES CCCCCCCCCCCCCCCCOC[C@@H](O)COP(=O)([O-])OCC[N+](C)(C)C
- hexadecanoyl-CoA [palmitoyl-CoA(4−)]: CHEBI:57379; formula C37H62N7O17P3S, charge -4; SMILES CCCCCCCCCCCCCCCC(=O)SCCNC(=O)CCNC(=O)[C@H](O)C(C)(C)COP(=O)([O-])OP(=O)([O-])OC[C@H]1O[C@@H](n2cnc3c(N)ncnc32)[C@H](O)[C@@H]1OP(=O)([O-])[O-]
Right side:
- 1-O-hexadecyl-2-hexadecanoyl-sn-glycero-3-phosphocholine [1-hexadecyl-2-hexadecanoyl-sn-glycero-3-phosphocholine]: CHEBI:72744; formula C40H82NO7P, charge 0; SMILES CCCCCCCCCCCCCCCCOC[C@H](COP(=O)([O-])OCC[N+](C)(C)C)OC(=O)CCCCCCCCCCCCCCC
- CoA [coenzyme A(4−)]: CHEBI:57287; formula C21H32N7O16P3S, charge -4; SMILES CC(C)(COP(=O)([O-])OP(=O)([O-])OC[C@H]1O[C@@H](n2cnc3c(N)ncnc32)[C@H](O)[C@@H]1OP(=O)([O-])[O-])[C@@H](O)C(=O)NCCC(=O)NCCS
Reaction SMILES (left to right): CCCCCCCCCCCCCCCCOC[C@@H](O)COP(=O)([O-])OCC[N+](C)(C)C.CCCCCCCCCCCCCCCC(=O)SCCNC(=O)CCNC(=O)[C@H](O)C(C)(C)COP(=O)([O-])OP(=O)([O-])OC[C@H]1O[C@@H](N2C=NC3=C2N=CN=C3N)[C@H](O)[C@@H]1OP(=O)([O-])[O-]>>[H][C@@](COCCCCCCCCCCCCCCCC)(COP(=O)([O-])OCC[N+](C)(C)C)OC(=O)CCCCCCCCCCCCCCC.CC(C)(COP(=O)([O-])OP(=O)([O-])OC[C@H]1O[C@@H](N2C=NC3=C2N=CN=C3N)[C@H](O)[C@@H]1OP(=O)([O-])[O-])[C@@H](O)C(=O)NCCC(=O)NCCS
Status: approved, chemically balanced.

Enzymes curated in Swiss-Prot (4 proteins, 4 organisms):
- Mus musculus (Mouse): Lpcat1, Lysophosphatidylcholine acyltransferase 1 (Q3TFD2; physiological direction left-to-right; experimental; PMID:16704971, PMID:18285344)
- Danio rerio (Zebrafish) (Brachydanio rerio): lpcat1, Lysophosphatidylcholine acyltransferase 1 (Q1LWG4; physiological direction left-to-right; by similarity)
- Homo sapiens (Human): LPCAT1, Lysophosphatidylcholine acyltransferase 1 (Q8NF37; physiological direction left-to-right; by similarity)
- Rattus norvegicus (Rat): Lpcat1, Lysophosphatidylcholine acyltransferase 1 (Q1HAQ0; physiological direction left-to-right; by similarity)

Literature: PMID:16704971, PMID:18285344

These participants make up RHEA:37811: 1-O-hexadecyl-sn-glycero-3-phosphocholine + hexadecanoyl-CoA = 1-O-hexadecyl-2-hexadecanoyl-sn-glycero-3-phosphocholine + CoA
Gene Ontology function: GO:0047191 1-alkylglycerophosphocholine O-acyltransferase activity
Specific form of: a 1-O-alkyl-sn-glycero-3-phosphocholine + an acyl-CoA = a 1-O-alkyl-2-acyl-sn-glycero-3-phosphocholine + CoA (RHEA:23992)
